Nitrogen metabolism in Medicago sativa (Alfalfa)

Class: Energy metabolism

Member: Glutamate synthase [NADH], amyloplastic, UniProt Q03460, EC 1.4.1.14
  2 L-glutamate + NAD(+) = L-glutamine + 2-oxoglutarate + NADH + H(+) [RHEA:13753] PMID:16666762
  Cofactors: [3Fe-4S] cluster, FAD, FMN
  Regulation: Inhibited by malate, citrate, glutamate, NAD(+) and azaserine, but not by 2-2' dipyridil and N-ethylmaleimide.
  Location: Plastid, amyloplast
